collectin sub-family member 10
KEGG ortholog K10065
Symbol: COLEC10

Genes in model organisms
Homo sapiens (human): COLEC10
Rattus norvegicus (rat): Colec10
